Organism: Clavibacter sepedonicus (Clavibacter michiganensis subsp. sepedonicus)

Sub-pathway: L-glutamate 5-semialdehyde from L-glutamate
Step 1 of 2: Glutamate 5-kinase, gene proB (CMS1813), UniProt B0RDG2, EC 2.7.2.11
  L-glutamate + ATP = L-glutamyl 5-phosphate + ADP [RHEA:14877]
  Location: Cytoplasm
  Function: Catalyzes the transfer of a phosphate group to glutamate to form L-glutamate 5-phosphate.
  Evidence for the pathway: by sequence model

Pathway: L-proline biosynthesis (amino-acid biosynthesis) in Clavibacter sepedonicus (Clavibacter michiganensis subsp. sepedonicus).
